SynGO synapse annotation of Myh10
GO-CAM causal activity model. Organism: Rattus norvegicus.
Rationale: Fig.4: "Immunofluorescence staining of cytoskeletal proteins in spines" - Immunofluorescence staining revealed a punctate, or sometimes diffuse, distribution of myosin II in dendritic spines, dendrites, and the cell body (Figure 4, C and F). ...In spines, myosin II puncta predominantly localized to the neck and a lower part of the head, and to a lesser extent to the base. Fig.5: "Immunogold EM of cytoskeleton-associated proteins in spines" - "Immunogold EM revealed similar distribution of myosin II between spine compartments (Figure 5D). Thus, of 11 mushroom or thin spines analyzed, the neck (10 spines) and the lower part of the head (9 spines) were most frequently labeled, whereas the base labeling was less frequent (5 spines). However, gold particles in the neck frequently formed linear clusters, possibly reflecting formation of myosin II filaments, whereas in the head they were usually scattered as single particles (Figure 5D).". Experimental description: - Species of tissue is not stated in the paper. - Species of over-expressed Myosin IIb; Myh10 is not stated in the publication. The authors were contacted for additional information (dd 14/3/2018, ). Answer: "They were hippocampal neurons from Rattus norvegicus."

Annotated activities:
1. activity of Myh10 [PMID 19889835]
   occurs in: postsynaptic actin cytoskeleton (part of glutamatergic synapse (part of hippocampal formation)) [PMID 19889835]

Gene products: Myh10